Hc (MGI:MGI:96031)
GO-CAM causal activity model. Organism: Mus musculus.

Annotated activities:
- Hc acts causally upstream of or within in utero embryonic development [genetic interaction: PMID 18947875]